Reaction: SY55555 + H2O = Substituted beta-amino acid
Not balanced or not checked.
Compounds:
- SY55555 (MNXM169186; sabiorkM:26360)
- H2O (WATER; mnx:WATER), H2O, charge 0, SMILES [H]O[H]
- Substituted beta-amino acid (MNXM740674; sabiorkM:6865)

The same reaction in each source database:
- SABIO-RK: H2O + SY55555 = Substituted beta-amino acid

Names: beta-lactamase
EC numbers: 3.5.2.6 (beta-lactamase)
Source identifiers: SABIO-RK 11295
MetaNetX MNXR130390
